Curated chemical-gene interactions, Comparative Toxicogenomics Database
Organism: Homo sapiens

Effects on cell and tissue processes:
- the compound affects methylation, in Fetal Blood (PMID 28865728)
- the compound affects short-chain fatty acid metabolic process, in Feces (PMID 30813950)
- [the compound affects short-chain fatty acid metabolic process] which results in decreased abundance of Acetic Acid, in Feces (PMID 30813950)

Compound: decachlorobiphenyl (MeSH C005381)
